Curated chemical-gene interactions, Comparative Toxicogenomics Database
Organism: Homo sapiens

The compound results in increased activity of protein:
- ADRA1A (PMID 16498073)

Interactions in context:
- [the compound results in increased activity of ADRA1A protein] which results in increased abundance of Calcium (PMID 16498073)

Compound: A 61603 (MeSH C094643)
